A0A0R4IZW5
Organism: Mus musculus

Receptors in cell-cell communication lists:
- Cdh2 (Cadherin-2): listed by OmniPath ligrecextra; PMID 32196115
- E9QNX9: listed by OmniPath ligrecextra; PMID 22479204
- Egfr (Epidermal growth factor receptor): listed by OmniPath ligrecextra; PMID 24658140, 10969083, 17548604, 14681060, 24189400, 25241761, 25402006, 31980649, 25468996
- Erbb3 (Receptor tyrosine-protein kinase erbB-3): listed by OmniPath ligrecextra; PMID 32196115
- Itgae (Integrin alpha-E): listed by OmniPath ligrecextra; stimulation; PMID 7969453, 12434297
- Itgb7 (Integrin beta-7): listed by OmniPath ligrecextra; stimulation; PMID 7969453, 9425167, 10837471
- Klrg1 (Killer cell lectin-like receptor subfamily G member 1): listed by OmniPath ligrecextra; PMID 16904340, 19604491, 16461340
- Lrp5 (Low-density lipoprotein receptor-related protein 5): listed by OmniPath ligrecextra; PMID 32196115
- Ptprf (Receptor-type tyrosine-protein phosphatase F): listed by OmniPath ligrecextra; PMID 12095414, 10187801